thiphenamil
Homo sapiens, Comparative Toxicogenomics Database, MeSH C009488

Thiphenamil results in decreased activity of protein:
- KCNH2 (PMID 28551711)
